RHEA:37795: NAD(P)H oxidase (H2O-forming)

Enzyme classification: EC 1.6.3.2, NAD(P)H oxidase (H2O-forming)
Equation: 2 NADPH + O2 + 2 H(+) = 2 NADP(+) + 2 H2O
Participants:
- 2 x NADPH [NADPH(4−)]: CHEBI:57783; formula C21H26N7O17P3, charge -4; SMILES NC(=O)C1=CN([C@@H]2O[C@H](COP(=O)([O-])OP(=O)([O-])OC[C@H]3O[C@@H](n4cnc5c(N)ncnc54)[C@H](OP(=O)([O-])[O-])[C@@H]3O)[C@@H](O)[C@H]2O)C=CC1
- 2 x H(+) [hydron]: CHEBI:15378; formula H, charge 1; SMILES [H+]
- O2 [dioxygen]: CHEBI:15379; formula O2, charge 0; SMILES O=O
- 2 x NADP(+) [NADP(3−)]: CHEBI:58349; formula C21H25N7O17P3, charge -3; SMILES NC(=O)c1ccc[n+]([C@@H]2O[C@H](COP(=O)([O-])OP(=O)([O-])OC[C@H]3O[C@@H](n4cnc5c(N)ncnc54)[C@H](OP(=O)([O-])[O-])[C@@H]3O)[C@@H](O)[C@H]2O)c1
- 2 x H2O [water]: CHEBI:15377; formula H2O, charge 0; SMILES O
Reaction SMILES (left to right): NC(=O)C1=CN([C@@H]2O[C@H](COP(=O)([O-])OP(=O)([O-])OC[C@H]3O[C@@H](N4C=NC5=C4N=CN=C5N)[C@H](OP(=O)([O-])[O-])[C@@H]3O)[C@@H](O)[C@H]2O)C=CC1.NC(=O)C1=CN([C@@H]2O[C@H](COP(=O)([O-])OP(=O)([O-])OC[C@H]3O[C@@H](N4C=NC5=C4N=CN=C5N)[C@H](OP(=O)([O-])[O-])[C@@H]3O)[C@@H](O)[C@H]2O)C=CC1.O=O.[H+].[H+]>>NC(=O)C1=CC=C[N+]([C@@H]2O[C@H](COP(=O)([O-])OP(=O)([O-])OC[C@H]3O[C@@H](N4C=NC5=C4N=CN=C5N)[C@H](OP(=O)([O-])[O-])[C@@H]3O)[C@@H](O)[C@H]2O)=C1.NC(=O)C1=CC=C[N+]([C@@H]2O[C@H](COP(=O)([O-])OP(=O)([O-])OC[C@H]3O[C@@H](N4C=NC5=C4N=CN=C5N)[C@H](OP(=O)([O-])[O-])[C@@H]3O)[C@@H](O)[C@H]2O)=C1.[H]O[H].[H]O[H]
Status: approved, chemically balanced.
Cross-references: MetaCyc RXN-14690

Enzymes curated in Swiss-Prot (1 proteins, 1 organisms):
- Thermococcus kodakarensis (strain ATCC BAA-918 / JCM 12380 / KOD1) (Pyrococcus kodakaraensis (strain KOD1)): TK1299, NAD(P)H sulfur oxidoreductase (CoA-dependent) (Q5JGP4; experimental; PMID:23453203)

Literature: PMID:18959761, PMID:20213313
